RHEA:44724: 2,3-saturated fatty aldehyde + NADP(+) = (2E)-fatty aldehyde + NADPH + H(+)

Participants:
- 2,3-saturated fatty aldehyde: CHEBI:84587; formula C3H5OR, charge 0; SMILES [2*]CCC=O
- NADP(+) [NADP(3−)]: CHEBI:58349; formula C21H25N7O17P3, charge -3; SMILES NC(=O)c1ccc[n+]([C@@H]2O[C@H](COP(=O)([O-])OP(=O)([O-])OC[C@H]3O[C@@H](n4cnc5c(N)ncnc54)[C@H](OP(=O)([O-])[O-])[C@@H]3O)[C@@H](O)[C@H]2O)c1
- (2E)-fatty aldehyde [trans-2,3-unsaturated fatty aldehyde]: CHEBI:84588; formula C3H3OR, charge 0; SMILES */C=C/C=O
- NADPH [NADPH(4−)]: CHEBI:57783; formula C21H26N7O17P3, charge -4; SMILES NC(=O)C1=CN([C@@H]2O[C@H](COP(=O)([O-])OP(=O)([O-])OC[C@H]3O[C@@H](n4cnc5c(N)ncnc54)[C@H](OP(=O)([O-])[O-])[C@@H]3O)[C@@H](O)[C@H]2O)C=CC1
- H(+) [hydron]: CHEBI:15378; formula H, charge 1; SMILES [H+]
Reaction SMILES (left to right): [2*]CCC([H])=O.NC(=O)C1=CC=C[N+]([C@@H]2O[C@H](COP(=O)([O-])OP(=O)([O-])OC[C@H]3O[C@@H](N4C=NC5=C4N=CN=C5N)[C@H](OP(=O)([O-])[O-])[C@@H]3O)[C@@H](O)[C@H]2O)=C1>>*/C=C/C([H])=O.NC(=O)C1=CN([C@@H]2O[C@H](COP(=O)([O-])OP(=O)([O-])OC[C@H]3O[C@@H](N4C=NC5=C4N=CN=C5N)[C@H](OP(=O)([O-])[O-])[C@@H]3O)[C@@H](O)[C@H]2O)C=CC1.[H+]
Status: approved, chemically balanced.
General form of 6 reaction(s):
- hexadecanal + NADP(+) = (2E)-hexadecenal + NADPH + H(+) (RHEA:12444)
- decanal + NADP(+) = (2E)-decenal + NADPH + H(+) (RHEA:50612)
- hexanal + NADP(+) = (E)-hex-2-enal + NADPH + H(+) (RHEA:50776)
- octanal + NADP(+) = (2E)-octenal + NADPH + H(+) (RHEA:50780)
- dodecanal + NADP(+) = (2E)-dodecenal + NADPH + H(+) (RHEA:50784)
- 4-hydroxynonanal + NADP(+) = (E)-4-hydroxynon-2-enal + NADPH + H(+) (RHEA:64736)

Literature: PMID:11524419, PMID:12514241
